AMP biosynthesis via de novo pathway in Shigella sonnei (strain Ss046)

Class: Purine metabolism

Sub-pathway: AMP from IMP
Step 1 of 2: Adenylosuccinate synthetase, gene purA (SSON_4362), UniProt Q3YUG6, EC 6.3.4.4
  IMP + L-aspartate + GTP = N(6)-(1,2-dicarboxyethyl)-AMP + GDP + phosphate + 2 H(+) [RHEA:15753]
  Cofactors: Mg(2+)
  Location: Cytoplasm
  Evidence for the pathway: by sequence model
